tetrathionate reduction I (to thiosulfate) (MetaCyc pathway; reactions matched in BKMS-react)

1. H+ + tetrathionate + reduced two electron carrier = thiosulfate + H+ + oxidized electron carrier
   enzyme:  (EC 1.21.99.M4)
   note: natural substrates, generic
   ids: MetaCyc RXN-8358
Gene names in square brackets are Swiss-Prot proteins with that EC number.